Chlorothiazide Action Pathway
Source: PathBank, through Pathway Commons. Organism: Homo sapiens.
Pathway Commons derived these pairs by rule from the database's reactions. Any PMIDs belong to those reactions, and may not test the pair.

Binary relations derived from the pathway's reactions:
- Each of ATP1A1, ATP1A2, ATP1A3, ATP1A4, ATP1B1, ATP1B2, ATP1B3 catalyses a step that precedes the step catalysed by SCN5A, SCNN1A, SCNN1B, SCNN1D, SCNN1G [PMID 1309946, 1325650, 2430951, 2477373, 2559024, 2838329 and 51 more]; SLC12A1 [PMID 2430951, 2477373, 2559024, 2838329, 7629105, 8640224 and 17 more]; SLC12A3 [PMID 2430951, 2477373, 2559024, 2838329, 8528245, 8670281 and 16 more]; SLC12A6 [PMID 2430951, 2477373, 2559024, 2838329, 8663127, 8798450 and 20 more]; SLC1A1 [PMID 2430951, 2477373, 2559024, 2838329, 7521911, 7791878 and 22 more]; SLC38A4 [PMID 1348489, 1376926, 7534987, 8833915, 8954799, 9159180 and 12 more]; SLC3A2 [PMID 1348489, 1376926, 2430951, 2477373, 2559024, 2838329 and 31 more]; SLC6A20 [PMID 2430951, 2477373, 2559024, 2838329, 8798450, 8833915 and 16 more]; SLC7A6 [PMID 2430951, 2477373, 2559024, 2838329, 8798450, 8833915 and 16 more]; SLC7A7 [PMID 2430951, 2477373, 2559024, 2838329, 8798450, 8833915 and 19 more]; SNTA1, SNTB1, SNTB2.
- CLCNKA catalyses a step that precedes the step catalysed by SLC12A1 [PMID 1315307, 1321750, 1379744, 1664410, 1849271, 2155780 and 51 more]; SLC12A3 [PMID 1315307, 1321750, 1379744, 1664410, 1849271, 2155780 and 51 more]; SLC6A20.
- CLIC2 catalyses a step that precedes the step catalysed by SLC12A1, SLC12A3, SLC6A20.
- FXYD2 catalyses a step that precedes the step catalysed by SCN5A, SCNN1A, SCNN1B, SCNN1D, SCNN1G [PMID 1309946, 1325650, 2430951, 2477373, 2559024, 2838329 and 51 more]; SLC12A1 [PMID 2430951, 2477373, 2559024, 2838329, 7629105, 8640224 and 11 more]; SLC12A3 [PMID 2430951, 2477373, 2559024, 2838329, 8528245, 8798450 and 11 more]; SLC12A6 [PMID 2430951, 2477373, 2559024, 2838329, 8663127, 8798450 and 13 more]; SLC1A1 [PMID 2430951, 2477373, 2559024, 2838329, 7521911, 7791878 and 18 more]; SLC38A4, SNTA1, SNTB1, SNTB2; SLC3A2, SLC7A7 [PMID 2430951, 2477373, 2559024, 2838329, 8798450, 8918259 and 13 more]; SLC6A20 [PMID 2430951, 2477373, 2559024, 2838329, 8798450, 8918259 and 9 more]; SLC7A6 [PMID 2430951, 2477373, 2559024, 2838329, 8798450, 8918259 and 9 more].
- HCN4 catalyses a step that precedes the step catalysed by SCN5A, SCNN1A, SCNN1B, SCNN1D, SCNN1G, SLC12A3, SLC12A6, SLC1A1, SLC38A4, SLC3A2, SLC6A20, SLC7A6, SLC7A7, SNTA1, SNTB1, SNTB2; SLC12A1 [PMID 7629105, 8640224, 9023774, 9230439, 9355073, 9452476 and 55 more].
- Each of SCN5A, SCNN1A, SCNN1B, SCNN1D, SCNN1G catalyses a step that precedes the step catalysed by ATP1A1, ATP1A2, ATP1A3, ATP1A4, ATP1B1, ATP1B2, ATP1B3, FXYD2 [PMID 1309946, 1325650, 2430951, 2477373, 2559024, 2838329 and 51 more]; HCN4.
- SLC12A1 catalyses a step that precedes the step catalysed by ATP1A1, ATP1A2, ATP1A3, ATP1A4, ATP1B1, ATP1B2, ATP1B3 [PMID 2430951, 2477373, 2559024, 2838329, 7629105, 8640224 and 15 more]; CLCNKA [PMID 1315307, 1321750, 1379744, 1664410, 1849271, 2155780 and 49 more]; CLIC2; FXYD2 [PMID 2430951, 2477373, 2559024, 2838329, 7629105, 8640224 and 9 more]; HCN4 [PMID 7629105, 8640224, 9023774, 9230439, 9452476, 9831708 and 53 more]; SLC12A6 [PMID 7629105, 8640224, 8663127, 10187864, 10347194, 10600773 and 7 more].
- SLC12A3 catalyses a step that precedes the step catalysed by ATP1A1, ATP1A2, ATP1A3, ATP1A4, ATP1B1, ATP1B2, ATP1B3 [PMID 2430951, 2477373, 2559024, 2838329, 8528245, 8670281 and 14 more]; CLCNKA [PMID 1315307, 1321750, 1379744, 1664410, 1849271, 2155780 and 49 more]; CLIC2, HCN4; FXYD2 [PMID 2430951, 2477373, 2559024, 2838329, 8528245, 8798450 and 9 more]; SLC12A6 [PMID 8528245, 8663127, 8670281, 8812482, 10187864, 10347194 and 7 more].
- SLC12A6 catalyses a step that precedes the step catalysed by ATP1A1, ATP1A2, ATP1A3, ATP1A4, ATP1B1, ATP1B2, ATP1B3 [PMID 2430951, 2477373, 2559024, 2838329, 8663127, 8798450 and 19 more]; FXYD2 [PMID 2430951, 2477373, 2559024, 2838329, 8663127, 8798450 and 12 more]; HCN4; SLC12A1 [PMID 7629105, 8640224, 8663127, 9355073, 9585600, 10187864 and 8 more]; SLC12A3 [PMID 8528245, 8663127, 8670281, 8812482, 10187864, 10347194 and 8 more]; SLC6A20 [PMID 8663127, 10187864, 10347194, 10600773, 12657561, 12739168 and 6 more].
- SLC1A1 catalyses a step that precedes the step catalysed by ATP1A1, ATP1A2, ATP1A3, ATP1A4, ATP1B1, ATP1B2, ATP1B3 [PMID 2430951, 2477373, 2559024, 2838329, 7521911, 7791878 and 19 more]; FXYD2 [PMID 2430951, 2477373, 2559024, 2838329, 7521911, 7791878 and 15 more]; HCN4.
- SLC38A4 catalyses a step that precedes the step catalysed by ATP1A1, ATP1A2, ATP1A3, ATP1A4, ATP1B1, ATP1B2, ATP1B3 [PMID 1348489, 1376926, 7534987, 8833915, 8954799, 9159180 and 12 more]; FXYD2, HCN4.
- SLC3A2 catalyses a step that precedes the step catalysed by ATP1A1, ATP1A2, ATP1A3, ATP1A4, ATP1B1, ATP1B2, ATP1B3 [PMID 1348489, 1376926, 2430951, 2477373, 2559024, 2838329 and 27 more]; FXYD2 [PMID 2430951, 2477373, 2559024, 2838329, 8798450, 8918259 and 9 more]; HCN4.
- SLC6A20 catalyses a step that precedes the step catalysed by ATP1A1, ATP1A2, ATP1A3, ATP1A4, ATP1B1, ATP1B2, ATP1B3 [PMID 2430951, 2477373, 2559024, 2838329, 8798450, 8833915 and 15 more]; CLCNKA, CLIC2, HCN4; FXYD2 [PMID 2430951, 2477373, 2559024, 2838329, 8798450, 8918259 and 8 more]; SLC12A6 [PMID 8663127, 10187864, 10347194, 10600773, 12657561, 12739168 and 6 more].
- SLC7A6 catalyses a step that precedes the step catalysed by ATP1A1, ATP1A2, ATP1A3, ATP1A4, ATP1B1, ATP1B2, ATP1B3 [PMID 2430951, 2477373, 2559024, 2838329, 8798450, 8833915 and 16 more]; FXYD2 [PMID 2430951, 2477373, 2559024, 2838329, 8798450, 8918259 and 9 more]; HCN4.
- SLC7A7 catalyses a step that precedes the step catalysed by ATP1A1, ATP1A2, ATP1A3, ATP1A4, ATP1B1, ATP1B2, ATP1B3 [PMID 2430951, 2477373, 2559024, 2838329, 8798450, 8833915 and 15 more]; FXYD2 [PMID 2430951, 2477373, 2559024, 2838329, 8798450, 8918259 and 9 more]; HCN4.
- Each of SNTA1, SNTB1, SNTB2 catalyses a step that precedes the step catalysed by ATP1A1, ATP1A2, ATP1A3, ATP1A4, ATP1B1, ATP1B2, ATP1B3, FXYD2, HCN4.
- Each of ATP1A1, ATP1A2, ATP1A3, ATP1A4, ATP1B1, ATP1B2, ATP1B3 controls transport of the chemical sodium(1+) [PMID 2430951, 2477373, 2559024, 2838329, 8798450, 8918259 and 7 more]; potassium(1+) [PMID 2430951, 2477373, 2559024, 2838329, 8798450, 8833915 and 10 more].
- CLCNKA controls transport of the chemical chloride [PMID 1315307, 1321750, 1379744, 1664410, 1849271, 2155780 and 47 more].
- CLIC2 controls transport of the chemical chloride.
- FXYD2 controls transport of the chemical potassium(1+), sodium(1+) [PMID 2430951, 2477373, 2559024, 2838329, 8798450, 8918259 and 7 more].
- HCN4 controls transport of the chemical sodium(1+); potassium(1+) [PMID 9023774, 9230439, 9452476, 9831708, 10025409, 10219239 and 51 more].
- Each of SCN5A, SCNN1A, SCNN1B, SCNN1D, SCNN1G controls transport of the chemical sodium(1+) [PMID 1309946, 1325650, 7720699, 8626462, 8987816, 9037075 and 38 more].
- SLC12A1 controls transport of the chemical chloride, potassium(1+) [PMID 7629105, 8640224, 10617769, 12657561, 12739168]; sodium(1+) [PMID 7629105, 8640224].
- SLC12A3 controls transport of the chemical chloride [PMID 8528245, 8670281, 8812482, 12739168]; sodium(1+) [PMID 8528245, 8812482].
- SLC12A6 controls transport of the chemical chloride, potassium(1+) [PMID 8663127, 10187864, 10347194, 10600773, 12106695, 12368912 and 3 more].
- SLC14A2 controls transport of the chemical urea [PMID 2490366, 7989337, 8063771, 8559252, 8647271, 8806637 and 14 more].
- SLC1A1 controls transport of the chemical L-alpha-amino acid; sodium(1+) [PMID 7521911, 7791878, 7859077, 7914198, 9108121, 11242046 and 2 more].
- SLC22A2 controls transport of the chemical organic cation.
- SLC22A6 controls transport of the chemical chlorothiazide, organic anion.
- SLC38A4 controls transport of the chemical L-alpha-amino acid, sodium(1+).
- Each of SLC3A1, SLC7A9 controls transport of the chemical L-cysteine.
- SLC3A2 controls transport of the chemical L-alpha-amino acid, amino acid; sodium(1+) [PMID 9878049, 10903140].
- SLC4A1 controls transport of the chemical hydrogencarbonate [PMID 2594752, 3015590, 7506871, 7530501, 7683425, 7923606 and 11 more].
- SLC6A20 controls transport of the chemical chloride [PMID 15632147, 18195088, 18400692, 19184091, 19657969]; proline; sodium(1+) [PMID 15632147].
- Each of SLC7A5, SLC7A8 controls transport of the chemical amino acid.
- Each of SLC7A6, SLC7A7 controls transport of the chemical L-alpha-amino acid; sodium(1+) [PMID 9878049, 10903140].
- Each of SNTA1, SNTB1, SNTB2 controls transport of the chemical sodium(1+).
- Found in complexes with one another: ATP1A1, ATP1A2, ATP1A3, ATP1A4, ATP1B1, ATP1B2, ATP1B3, FXYD2 [PMID 14681455, 18075585, 19542013, 21228272, 25772291, 35803952 and 1 more].
- Found in complexes with one another: SLC3A2, SLC7A5 [PMID 9751058, 14681455, 30867591, 33758168].
- Found in complexes with one another: SLC3A2, SLC7A6 [PMID 10903140, 11311135, 14681455, 23940088, 36830670].
- Found in complexes with one another: SLC3A2, SLC7A7 [PMID 9878049, 11311135, 14681455, 23940088, 36830670].
- Found in complexes with one another: SLC3A2, SLC7A8 [PMID 11507094, 14681455, 33758168, 36310334].
- Found in complexes with one another: SCNN1A, SCNN1B, SCNN1D, SCNN1G [PMID 7499195, 12136275, 14681455, 15821171, 16423824, 21775436 and 1 more].
- Found in complexes with one another: SLC3A1, SLC7A9 [PMID 14681455, 32494597, 32817565].

Genes (36): ATP1A1, ATP1A2, ATP1A3, ATP1A4, ATP1B1, ATP1B2, ATP1B3, CLCNKA, CLIC2, FXYD2, HCN4, SCN5A, SCNN1A, SCNN1B, SCNN1D, SCNN1G, SLC12A1, SLC12A3, SLC12A6, SLC14A2, SLC1A1, SLC22A2, SLC22A6, SLC38A4, SLC3A1, SLC3A2, SLC4A1, SLC6A20, SLC7A5, SLC7A6, SLC7A7, SLC7A8, SLC7A9, SNTA1, SNTB1, SNTB2
Small molecules (12): L-alpha-amino acid; L-cysteine; amino acid; chloride; chlorothiazide; hydrogencarbonate; organic anion; organic cation; potassium(1+); proline; sodium(1+); urea